A KEGG ortholog group

This ortholog is 10-epi-cubebol synthase.
KEGG ortholog K23031
EC: 4.2.3.175
